A glycan

Properties:
Mass: 1309.1
Composition: (D/LGal)2 (D/LGalA)3 (D/LRha)3

The glycan described above: (D/LGal)2 (D/LGalA)3 (D/LRha)3
KEGG glycan G05756

Cross-references:
CCSD
GlyTouCan: G16050WO
JCGGDB: JCGG-STR027822
